Organism: Mus musculus
Source: TRRUST v2
Content: regulatory links found by sentence-based text mining and checked by hand

Activated targets (1):
- Tsix (X (inactive)-specific transcript, opposite strand): PMID 21085182

Transcription factor: Zfp42 (zinc finger protein 42)
